A compound

[Properties]
Formula: C23H32O3
Exact mass: 356.2351
Mol weight: 356.50

The compound described above: 16-Dehydropregnenolone acetate
KEGG compound C14503
Also called: 3beta-Acetyloxy-pregna-5,16-dien-20-one

[Cross-references]
CAS: 979-02-2
PubChem: 17395503
NIKKAJI: J22.711K
